Curated chemical-gene interactions, Comparative Toxicogenomics Database
Organism: Rattus norvegicus

Interactions in context:
- the compound inhibits the reaction [IL1B protein results in increased secretion of CRH protein] (PMID 11852909)
- the compound inhibits the reaction [IL6 protein results in increased secretion of CRH protein] (PMID 11852909)
- the compound inhibits the reaction [Lipopolysaccharides results in increased secretion of CRH protein] (PMID 11852909)
- the compound inhibits the reaction [TNF protein results in increased secretion of CRH protein] (PMID 11852909)
- the compound promotes the reaction [Hydrochloric Acid results in increased expression of EGFR protein] (PMID 15309881)
- the compound promotes the reaction [Hydrochloric Acid results in increased expression of TGFA protein] (PMID 15309881)

Effects on cell and tissue processes:
- the compound results in decreased endocrine signaling (PMID 35171999)
- the compound affects female pregnancy (PMID 35171999)
- the compound affects nipple development, in Nipples (PMID 35171999)
- the compound results in decreased parturition (PMID 35171999)

Compound: Dipyrone (MeSH D004177)
